SynGO synapse annotation of Amph
GO-CAM causal activity model. Organism: Mus musculus.
Rationale: The authors use light microscopy to localize amphiphysin in mouse photoreceptor cells. The protein is found in the synaptic layers of the retina in close proximity to the synaptic ribbon, the release site in these neurons. Gigure 6 uses super resolution SIM microscopy.. Experimental description: From the abstract, "...in the photoreceptor synapse of the mouse retina".
Gene products: Amph

Annotated activities:
1. activity of Amph [immunodetection assay, super-resolution microscopy: PMID 23785143]
   occurs in: presynaptic endocytic zone (part of photoreceptor ribbon synapse) [PMID 23785143]